A compound

[Properties]
Formula: C11H19O10R

[Reactions]
this compound + H2O <=> 6-O-(beta-D-Xylopyranosyl)-beta-D-glucopyranose + Alcohol (R05788, EC 3.2.1.149)

The compound described above: 6-O-(beta-D-Xylopyranosyl)-beta-D-glucopyranoside
KEGG compound C11531
Also called: beta-Primeveroside

[Comment]
Generic compound in reaction hierarchy

[Cross-references]
PubChem: 13698
